# Griscelli syndrome
KEGG disease H02022
Category: Primary immunodeficiency

Griscelli syndrome (GS) is a rare autosomal recessive disorder caused by mutations in either the myosin VA, RAB27A, or melanophilin genes. GS1 associates characteristic albinism with a severe primary neurological impairment. GS2 is characterized by the hypopigmentation associated with an immune defect, leading to episodes of a life-threatening uncontrolled T lymphocyte and macrophage activation syndrome.

Genes
- (GS1) MYO5A (myosin VA)
- (GS2) RAB27A (RAB27A, member RAS oncogene family)
- (GS3) MLPH (melanophilin)

Networks
- Cytoskeleton in neurons (nt06541)

Parent group
- Other phagocyte defects
- Disorders of innate immunity
- Primary immunodeficiency disease

Classification
- Human diseases in ICD-11 classification > 14 Diseases of the skin > Genetic and developmental disorders affecting the skin > EC23  Genetic disorders of skin pigmentation
- Pathway-based classification of diseases > Cellular process > nt06541  Cytoskeleton in neurons

Cross-references
- ICD-11: EC23.2Y
- MeSH: C537301 C537302 C537303
- OMIM: 214450 607624 609227

References
- Lim MS and Elenitoba-Johnson KS. The molecular pathology of primary immunodeficiencies. J Mol Diagn 6:59-83 (2004) doi:10.1016/S1525-1578(10)60493-X
- Pastural E et al. Griscelli disease maps to chromosome 15q21 and is associated with mutations in the myosin-Va gene. Nat Genet 16:289-92 (1997) PMID:9207796 [MYO5A]
- Menasche G et al. Mutations in RAB27A cause Griscelli syndrome associated with haemophagocytic syndrome. Nat Genet 25:173-6 (2000) PMID:10835631 [RAB27A]
- Menasche G et al. Griscelli syndrome restricted to hypopigmentation results from a melanophilin defect (GS3) or a MYO5A F-exon deletion (GS1). J Clin Invest 112:450-6 (2003) PMID:12897212 [MYO5A, MLPH]
